# sigY-yxlCDEFG

Organism: Bacillus subtilis 168
Source: DBTBS 4.1

Genes
Genes Synonyms Direction Genome position Function COG ID
sigY yxlB - 3970312..3970848 COG1595K
yxlC
- 3969999..3970319

 
yxlD
- 3969796..3970002

 
yxlE
- 3969611..3969799

 
yxlF
- 3968717..3969604 COG1131V
yxlG
- 3967944..3968720

 

Operon evidence: Northern blotting (4.3 kb transcript)
Reference: Tojo S, et al. (2003), Yoshida K, et al. (2000), Horsburgh MJ, et al. (2001)
Comments: Both Tojo and Yoshida found mRNA transcripts (4.2 kb, 4.3 kb, and 4.8 kb) that extended into the coding region of the downstream yxlH gene. Horsburgh measured a 1.4 kb sigY transcript.

Promoters

Binding factor Regulation Location Absolute position Binding seq.(cis-element) Experimental evidence
SigY Promoter -39:+2 3970878..3970918 AAAGATGAACGCTTTTGAATCCGGTGTCGTCTCATAAGGCA Cao M, et al. (2003): RG AR PE
Cao M, et al. (2002): AR

Terminator

Terminator sequence Absolute position Position from stop codon Free energy [kcal/mol] Downstream of
AAAAACGGCGTGATCTAAAGCGCCGATTGTTTTTTTCTGAG
     >>>>>>        <<<<<<
3966786..3966805
1139..1158
-13.1
yxlG
